LINC02376 (Homo sapiens): relations recorded in Comparative Toxicogenomics Database

LINC02376 is affected by aflatoxin B1 [PMID 30157460].